Phylogenetic relationships and gene clustering of JA-responsive ERF (A) and bHLH (B) transcription factors of clade II, subgroup IXa and IVa, respectively
The Recruitment Model of Metabolic Evolution: Jasmonate-Responsive Transcription Factors and a Conceptual Model for the Evolution of Metabolic Pathways. Tsubasa Shoji. Front Plant Sci. 2019;10:560. PMC6528166, F1

Phylogenetic relationships and gene clustering of JA-responsive ERF (A) and bHLH (B) transcription factors of clade II, subgroup IXa and IVa, respectively. Full-length amino acid sequences were aligned using ClustalW (Thompson et al., ), and the trees were generated with the neighbor-joining algorithm using MEGA-X (Kumar et al., ). The Arabidopsis genes are included in the trees as an outgroup. The scale bars indicate the number of amino acid substitutions per residue. For isoprenoid-derived metabolites, the contribution of the mevalonate (MVA) or methylerythritol phosphate (MEP) pathway to their production is indicated on the right. Apparent orthologs from Solanaceae plants are connected by dotted lines. Gene clusters are depicted schematically. The region deleted in a low-nicotine tobacco cultivar (Kajikawa et al., ) is highlighted in light green.
